Proton Pump Inhibitors
Rattus norvegicus, Comparative Toxicogenomics Database, MeSH D054328

Proton Pump Inhibitors results in decreased expression of mRNA:
- Abcb11, Abcc6, Acaca, Alad, Alas2, Alcam, Anapc11, Anks4b, Apcs, Apoa2, Apoa5, Arhgef19, Aspg, C1qa, C1qc, C4bpa, C4bpb, Ca3, Ccdc126, Cd302, Cfi, Cpb2, Cpn1, Cxcl12, Dab2ip, Dio1, Dlc1, Dnase1l3, Erp29, Erp44, F10, Fmo1, Gckr, Gls2, Gnb1, Gnmt, Gucy1b2, H1f0, Hexim1, Hnrnpm, Hsd11b1, Htra1, Itih4, Kat2b, Lcat, Ldha, Lman1, Lrp1, Map2k5, Mcee, Mtarc2, Ndufa8, Ndufb11, Nrep, Oaf, Ostc, Plpp3, Prodh2, Pttg1ip, Rarres2, Riok3, Rnase4, Scp2, Selenok, Serp1, Serpina11, Serpina3m, Serpind1, Serping1, Slc34a2, Slco2b1, Spp2, Srd5a1, Stat2, Tm9sf3, Tmem160, Tmem176a, Tmem256, Tmem47, Txnip, Urah, Vegfa, Wbp1l, Wfdc2, Ypel3, Zcchc24, Zfp36l1 (PMID 25626140)

Proton Pump Inhibitors results in increased expression of mRNA:
- Acaa1b, Acsm2, Akr7a3, Aox1, Bcap31, Cavin3, Cpt2, Cyb5a, Cyp1a1, Cyp1a2, Decr1, Dhdds, Ephx1, Gclm, Gsr, Gsta2, Gsta4, Gstm1, Gstt3, Nqo1, Nudt7, Pbld1, Pgam1, Pgrmc1, Pold4, Ppcs, Prdx1, Psmc4, Reep6, Retsat, Rexo2, Rpl23a, Selenbp1, Slc3a2, Tfrc, Tmem205, Ugt2b1, Zwint (PMID 25626140)
